CTTN: pathway-derived functional interactions
Reactome functional interaction network. Organism: Homo sapiens.

CTTN is acted on by [activation] CDH1, CTNNA1, CTNNB1, CTNND1, FER, PTN, RAC1.
CTTN is acted on by [catalysis] PAK1, PAK2, PAK3.
CTTN is functionally linked, without direction, to [same complex, shared input] AAK1, ACTR2, ACTR3, ADRB2, AGFG1, AMPH, AP2A1, AP2A2, AP2B1, AP2M1, AP2S1, APOB, AREG, ARPC1A, ARPC2, ARPC3, ARPC4, ARPC5, ARRB1, ARRB2, AVP, AVPR2, BIN1, BTC, CBL, CD3D, CD3G, CD4, CFTR, CHRM2, CLTA, CLTB, CLTC, CLTCL1, DAB2, DNAJC6, DNM2, DVL2, EGF, EGFR, EPGN, EPN1, EPN2, EPS15, EPS15L1, EREG, FNBP1, FNBP1L, FZD4, GAK, GAPVD1, GRB2, HBEGF, HGS, HIP1, HIP1R, HSPA8, IGF2R, IL7R, ITSN1, KIAA0319, LDLR, LDLRAP1, LRP2, M6PR, NECAP1, OCRL, PACSIN2, PICALM, RAB5A, REPS1, REPS2, RPS27A, SCARB2, SDC3, SGIP1, SH3GL2, SH3KBP1, SLC18A3, SLC2A8, SNX9, SRC, STAM, STAM2, STON2, SYNJ1, SYNJ2, SYT1, SYT2, SYT9, TF, TFRC, TGFA, TGOLN2, TRIP10, UBA52, UBB, UBC, VAMP2, VAMP3, VAMP4, VAMP7, VAMP8, WNT5A.
CTTN is functionally linked, without direction, to [same complex] FYN.